TGN (trans Golgi network)
Signalling relations curated in SPIKE. Organism: Homo sapiens.
Golgi

Upstream: SH3GLB1 activates (+) the regulation of Atg9 membranes by TGN, acting on TGN. promotes fission via the BAR domain [Takahashi 2011, PMID 21068542]
Upstream: hVps34 Complex II activates (+) the regulation of Atg9 membranes by TGN, acting on TGN [Takahashi 2011, PMID 21068542]
Downstream: TGN activates (+) Atg9 membranes. fission from TGN [Takahashi 2011, PMID 21068542]
Interacts with: ATG9A [PMID 16940348, 21068542]